CP 31398
Homo sapiens, Comparative Toxicogenomics Database, MeSH C402665

CP 31398 results in increased expression of mRNA:
- ATF3, CCN1, CEBPB, CEP43, COL1A2, DUSP6, EGR1, EPHA2, FOS, GADD45A, GDF15, GNA11, HAS2, HSP90AA1, HSPA1B, IL2RB, JUN, JUNB, MYC, RASA1, TFPI2, TNFRSF10C, VASP, VEGFC, ZFP36 (PMID 15155752)

CP 31398 results in decreased expression of mRNA:
- BIRC3, HNRNPA1, PDIA6, PODXL, RNASE3, TAX1BP3 (PMID 15155752)

CP 31398 results in increased activity of protein:
- TP53 (PMID 15155752)

Interactions in context:
- CP 31398 results in increased expression of and results in increased activity of TP53 protein mutant form (PMID 21109480)
